# Purine - Staphylococcaceae

Organism: Staphylococcaceae
Source: RegPrecise 3
Regulator type: RNA regulatory element
Genomes: Staphylococcus aureus subsp. aureus N315 (4 genes); Staphylococcus epidermidis ATCC 12228 (4 genes); Staphylococcus haemolyticus JCSC1435 (4 genes); Staphylococcus saprophyticus subsp. saprophyticus ATCC 15305 (4 genes); Staphylococcus carnosus subsp. carnosus TM300 (4 genes); Macrococcus caseolyticus JCSC5402 (4 genes); Staphylococcus capitis SK14 (4 genes)

Regulated gene orthologs, most conserved first:
- xpt (Xanthine phosphoribosyltransferase (EC 2.4.2.22)): 7 of 7 genomes (SA0373, SE2350, SH2585, SSP2325, Sca_0047, MCCL_1944, STACA0001_1455)
- pbuX (Xanthine permease): 7 of 7 genomes (SA0374, SE2349, SH2584, SSP2324, Sca_0048, MCCL_1943, STACA0001_1456)
- guaB (Inosine-5'-monophosphate dehydrogenase (EC 1.1.1.205)): 7 of 7 genomes (SA0375, SE2348, SH2583, SSP2323, Sca_0049, MCCL_1942, STACA0001_1457)
- guaA (GMP synthase [glutamine-hydrolyzing] (EC 6.3.5.2)): 7 of 7 genomes (SA0376, SE2347, SH2582, SSP2322, Sca_0050, MCCL_1941, STACA0001_1458)

Biological process: Purine metabolism
Effector: Adenine; Guanine
Regulator family: RF00167
